dCMP + H2O = 2'-deoxycytidine + phosphate
Rhea reaction RHEA:29363

Left side:
- dCMP [2'-deoxycytosine 5'-monophosphate(2−)]: CHEBI:57566; formula C9H12N3O7P, charge -2; SMILES Nc1ccn([C@H]2C[C@H](O)[C@@H](COP(=O)([O-])[O-])O2)c(=O)n1
- H2O [water]: CHEBI:15377; formula H2O, charge 0; SMILES O
Right side:
- 2'-deoxycytidine: CHEBI:15698; formula C9H13N3O4, charge 0; SMILES Nc1ccn([C@H]2C[C@H](O)[C@@H](CO)O2)c(=O)n1
- phosphate [hydrogenphosphate]: CHEBI:43474; formula HO4P, charge -2; SMILES O=P([O-])([O-])O
Reaction SMILES (left to right): NC1=NC(=O)N([C@H]2C[C@H](O)[C@@H](COP(=O)([O-])[O-])O2)C=C1.[H]O[H]>>NC1=NC(=O)N([C@H]2C[C@H](O)[C@@H](CO)O2)C=C1.O=P([O-])([O-])O
Status: approved, chemically balanced.
Gene Ontology function: GO:0002953 5'-deoxynucleotidase activity
Cross-references: EcoCyc RXN0-5292; MetaCyc RXN0-5292; KEGG R01664
Specific form of: a 2'-deoxyribonucleoside 5'-phosphate + H2O = a 2'-deoxyribonucleoside + phosphate (RHEA:36167)

Enzymes curated in Swiss-Prot (9 proteins, 5 organisms):
- Escherichia coli (strain K12): yfbR, 5'-deoxynucleotidase YfbR (P76491; experimental; PMID:15489502, PMID:18353368)
- Homo sapiens (Human): NT5E, 5'-nucleotidase (P21589; experimental; PMID:34403084); NT5C, 5'(3')-deoxyribonucleotidase, cytosolic type (Q8TCD5; by similarity); NT5C1A, Cytosolic 5'-nucleotidase 1A (Q9BXI3; experimental; PMID:11133996)
- Mus musculus (Mouse): Nt5c1a, Cytosolic 5'-nucleotidase 1A (A3KFX0; by similarity); Nt5e, 5'-nucleotidase (Q61503; by similarity); Nt5c, 5'(3')-deoxyribonucleotidase, cytosolic type (Q9JM14; experimental; PMID:10681516)
- Bos taurus (Bovine): NT5E, 5'-nucleotidase (Q05927; by similarity)
- Rattus norvegicus (Rat): Nt5e, 5'-nucleotidase (P21588; by similarity)

Literature: PMID:15489502
